KLK3: pathway-derived functional interactions
Reactome functional interaction network. Organism: Homo sapiens.

- KLK3 acts on [catalysis] IGF1, IGF2, IGFALS, IGFBP3.
- KLK3 is acted on by [expression control] AR, NFKB1, PGR, SP3, TP53.